YNCL0033C (SGD:S000006614)
GO-CAM causal activity model. Organism: Saccharomyces cerevisiae S288C.

Annotated activities:
- YNCL0033C acts in translational elongation [curator inference: PMID 9023104]
- YNCL0033C has triplet codon-amino acid adaptor activity [match to sequence model: PMID 9023104]
Other statements:
- YNCL0033C (located in cytosol) [curator inference: PMID 9023104]